4-ethynylbiphenyl
Homo sapiens, Comparative Toxicogenomics Database, MeSH C023626

Interactions in context:
- 4-ethynylbiphenyl binds to and results in decreased activity of CYP1B1 protein (PMID 19563207)
